Reaction: NAD+ + H2O + Tetradecanal <-> NADH + H+ + Myristic acid (SABIO-RK)

Homo sapiens: long-chain-aldehyde dehydrogenase (EC 1.2.1.48). Source: Human liver fatty aldehyde dehydrogenase: microsomal localization, purification, and biochemical characterization (PMID 9133646).
  - H2O + NAD+ + Tetradecanal => Myristic acid + NADH; tissue liver; pH 9.8, 37 °C; concentration(unknown compound) 0.005 mg/ml, Vmax/Km(Tetradecanal) 30 l g^-1 s^-1, Km(Tetradecanal) 2.3e-05 M, concentration(NAD+) 0.0015 M, Vmax 0.0007 mol s^-1 g^-1